IMA1 (SGD:S000003519)
GO-CAM causal activity model. Organism: Saccharomyces cerevisiae S288C.

Annotated activities:
- IMA1 acts in disaccharide catabolic process [PMID 20562106]
- IMA1 has oligo-1,6-glucosidase activity [PMID 15291818]
- IMA1 has sucrose alpha-glucosidase activity [PMID 24649402]
Other statements:
- IMA1 (located in mitochondrion) [PMID 16823961]